BUD9 (SGD:S000003273)
Organism: Saccharomyces cerevisiae S288C
Type: Gene Ontology causal activity model

Annotated activities:
- BUD9 has no recorded molecular function [no data found: GO_REF:0000015]
- BUD9 acts in cellular bud site selection [mutant phenotype: PMID 8657162]
Other statements:
- BUD9 (located in cellular bud neck) [direct assay: PMID 11514631]
- BUD9 (located in plasma membrane) [mutant phenotype: PMID 17581861]